MNXR163130: Transport of TyrAla, Extracellular

Reaction: PMF [side 1] + Tyr-Ala [side 1] = PMF [side 2] + Tyr-Ala [side 2]
Mass and charge balanced. Transport between compartments.
Compounds:
- PMF (MNXM01; mnx:PMF), H, charge 1, SMILES [H+]
- Tyr-Ala (MNXM728476; chebi:74879), C12H16N2O4, charge 0, SMILES C[C@H](NC(=O)[C@@H](N)CC1=CC=C(O)C=C1)C(=O)O

The same reaction in each source database:
- BiGG TYRALAt (Transport of TyrAla, Extracellular): H+ [cytosol] + Tyrosyl-Alanine [cytosol] = H+ [extracellular] + Tyrosyl-Alanine [extracellular]
- VMH TYRALAt: h [extracellular] + Tyrosyl-Alanine [extracellular] => h [cytosol] + Tyrosyl-Alanine [cytosol]
